Cell Cycle Progression by Growth Factor-Induced Cell Signaling
Regulation of Cell Cycle Progression by Growth Factor-Induced Cell Signaling. Zhixiang Wang. Cells. 2021 Dec;10(12):3327. PMC8699227, F6

Regulation of cell cycle progression in G1 phase by GF-induced activation of Ras/Erk signaling pathway.

Possible Homo sapiens genes, matched automatically to the figure's text: FOS, JUN, KRAS, HRAS, NRAS, EPHB2, MAPK1, MAPK3, CDKN1A, CDK4, CCND1, CCND2, CCND3, CDKN1B
